2-aminoethylphosphonate degradation I

Source: MetaCyc pathway diagram

Processes:
1. (2-aminoethyl)phosphonate + pyruvate <=> ala + phosphonoacetaldehyde
   catalysed by: PhnW (needs or is activated by PLP) (inhibited by Hg2+, propylphosphonate, hydroxylamine, aminomethylphosphonate, ethylphosphonate, D-cycloserine, cys, carboxymethoxylamine, methylphosphonate)
2. phosphonoacetaldehyde + H2O <=> phosphate + H+ + acetaldehyde
   catalysed by: PhnX (inhibited by butylphosphonate, aminomethylphosphonate, (1-aminobutyl)phosphonate, [(S)-1-aminoethyl]phosphonate, methylphosphonate, phosphonoacetate, phosphonoformate, propylphosphonate, 3-phosphonopropanoate, ethylphosphonate, (1-aminopropyl)phosphonate)
3. coenzyme A + NAD+ + acetaldehyde <=> H+ + NADH + acetyl-CoA
   catalysed by: AdhE (needs or is activated by NAD+, 3-pyridinecarboxaldehyde adenine dinucleotide, Fe2+, a thiol) (inhibited by ADP-D-ribose, guaiacol, benzaldehyde, AMP); DmpF; acetaldehyde dehydrogenase; MhpF; CmtH; AdhE; 133318 [chloroplast]; TodI; aldehyde dehydrogenase; EutE

Identifier: PHOSPHONOTASE-PWY
